Pathway figure: a) Schematic diagram of PAM‐assisted synthesis of TS‐1
Paper: A Review on Understanding and Strengthening of Active Species in Titanium Silicalite‐1 (TS‐1) Catalysts. Yan Xue, et al. Adv Sci (Weinh). 2025 Dec;12(47). PMC12713073, F13

Caption: a) Schematic diagram of PAM‐assisted synthesis of TS‐1. Reproduced with permission.[ 102 ] Copyright 2022, The Royal Society of Chemistry. b) Scheme of putative crystallization pathway of TS‐1 in the presence of guanidine compounds. Reproduced with permission.[ 106 ] Copyright 2022, The Royal Society of Chemistry
